Overview of triggering receptor expressed on myeloid cells type 1 (TREM-1) signaling pathway
Triggering Receptor Expressed on Myeloid Cells Type 1 as a Potential Therapeutic Target in Sepsis. Steven J. Palazzo, et al. Dimens Crit Care Nurs. ;31(1):1-6. PMC4754668, F1

Overview of triggering receptor expressed on myeloid cells type 1 (TREM-1) signaling pathway. Engagement of TREM-1 by its unidentified ligand leads to its association with DNAX activation protein-12 (DAP-12) in the transmembrane region of the cell. This association causes a salt bride formation between a positively charged lysine and negatively charged aspartic acid that leads to the formation of an immunoreceptor-tyrosine–based activation motif (ITAM) on the cytoplasmic domain. The tyrosine residues in the DAP12 ITAM then undergo Src kinase–induced phosphorylation, which forms a docking site for tyrosine kinase Syk. Syk phosphorylation activates a signaling cascade, which leads to increased expression of proinflammatory cytokines and chemokines.

Text mining of the figure suggests these Homo sapiens genes: SYK, TYROBP, SRC, TREM1
